# SFRP1
Organism: Homo sapiens
Protein name: Secreted frizzled-related protein 1

Receptors in cell-cell communication lists:
- FZD6 (Frizzled-6): listed by Baccin 2019 (via LIANA), CellCall (via LIANA), CellTalkDB, Cellinker (via LIANA), EMBRACE (via LIANA), LIANA consensus, LRdb, NicheNet v2, OmniPath ligrecextra, Ramilowski 2015, connectomeDB2020, iTALK; secreted ligand; literature supported; inhibition; PMID 10347172
- FZD2 (Frizzled-2): listed by CellCall (via LIANA), CellTalkDB, ConnectomeDB2025, EMBRACE (via LIANA), LIANA consensus, LRdb, NicheNet v2, OmniPath ligrecextra, Ramilowski 2015, connectomeDB2020, iTALK; secreted ligand; inferred from the human pair; literature supported; inhibition; PMID 26198319, 32196115, 6172602, 16172602
- WNT1 (Proto-oncogene Wnt-1): listed by OmniPath ligrecextra; stimulation; PMID 10523516, 10347172, 21071413, 23331499, 18988627
- WNT10A (Protein Wnt-10a): listed by OmniPath ligrecextra; inhibition
- WNT10B (Protein Wnt-10b): listed by OmniPath ligrecextra; inhibition
- WNT16 (Protein Wnt-16): listed by OmniPath ligrecextra; inhibition
- WNT2 (Protein Wnt-2): listed by OmniPath ligrecextra; inhibition; PMID 10347172
- WNT2B (Protein Wnt-2b): listed by OmniPath ligrecextra; inhibition
- WNT3 (Proto-oncogene Wnt-3): listed by OmniPath ligrecextra; inhibition
- WNT3A (Protein Wnt-3a): listed by OmniPath ligrecextra; inhibition; PMID 17462603
- WNT4 (Protein Wnt-4): listed by OmniPath ligrecextra; inhibition; PMID 11287180, 23331499, 18988627
- WNT6 (Protein Wnt-6): listed by OmniPath ligrecextra; inhibition
- WNT7A (Protein Wnt-7a): listed by OmniPath ligrecextra; inhibition
- WNT7B (Protein Wnt-7b): listed by OmniPath ligrecextra; inhibition
- WNT8A (Protein Wnt-8a): listed by OmniPath ligrecextra; inhibition
- WNT8B (Protein Wnt-8b): listed by OmniPath ligrecextra; inhibition
- WNT9A (Protein Wnt-9a): listed by OmniPath ligrecextra; inhibition
- WNT9B (Protein Wnt-9b): listed by OmniPath ligrecextra; inhibition